References for The Blood Vessel Epicardial Substance (BVES) Family (TC 8.A.129)

Osler, M.E., M.S. Chang, and D.M. Bader. (2005). Bves modulates epithelial integrity through an interaction at the tight junction. J Cell Sci 118: 4667-4678.
Schindler, R.F., C. Scotton, J. Zhang, C. Passarelli, B. Ortiz-Bonnin, S. Simrick, T. Schwerte, K.L. Poon, M. Fang, S. Rinné, A. Froese, V.O. Nikolaev, C. Grunert, T. Müller, G. Tasca, P. Sarathchandra, F. Drago, B. Dallapiccola, C. Rapezzi, E. Arbustini, F.R. Di Raimo, M. Neri, R. Selvatici, F. Gualandi, F. Fattori, A. Pietrangelo, W. Li, H. Jiang, X. Xu, E. Bertini, N. Decher, J. Wang, T. Brand, and A. Ferlini. (2016). POPDC1(S201F) causes muscular dystrophy and arrhythmia by affecting protein trafficking. J Clin Invest 126: 239-253.
Yau, K.W. (1994). Cyclic nucleotide-gated channels: an expanding new family of ion channels. Proc. Natl. Acad. Sci. USA 91: 3481-3483.